Left side:
- (15R)-hydroxy-(5Z,8Z,11Z,13E,17Z)-eicosapentaenoate [15(R)-HEPE(1−)]: CHEBI:90819; formula C20H29O3, charge -1; SMILES CC/C=C\C[C@@H](O)/C=C/C=C\C/C=C\C/C=C\CCCC(=O)[O-]
- O2 [dioxygen]: CHEBI:15379; formula O2, charge 0; SMILES O=O
Right side:
- (5,6,15R)-trihydroxy-(7E,9E,11Z,13E,17Z)-eicosapentaenoate [(7E,9E,11Z,13E,15R,17Z)-5,6,15-trihydroxyicosapentaenoate]: CHEBI:133821; formula C20H29O5, charge -1; SMILES CC/C=C\C[C@@H](O)/C=C/C=C\C=C\C=C\C(O)C(O)CCCC(=O)[O-]
Reaction SMILES (left to right): CC/C=C\C[C@@H](O)/C=C/C=C\C/C=C\C/C=C\CCCC(=O)[O-].O=O>>CC/C=C\C[C@@H](O)/C=C/C=C\C=C\C=C\C(O)C(O)CCCC(=O)[O-]
Status: approved, chemically balanced.

Literature: PMID:11192938

These participants make up RHEA:50872: (15R)-hydroxy-(5Z,8Z,11Z,13E,17Z)-eicosapentaenoate + O2 = (5,6,15R)-trihydroxy-(7E,9E,11Z,13E,17Z)-eicosapentaenoate
